Organism: Homo sapiens

Regulation collected from pathway and interaction resources:
1. Binding partners, no direction known: ARL6IP1 [HPRD, HuRI, IntAct, SPIKE; PMID 16189514, 29892012, 32296183]; FATE1 [HuRI, IntAct; PMID 25416956, 29892012, 32296183]; KRT31 [HINT, HuRI, IntAct; PMID 33961781, 25416956, 32296183]; MAD2L1BP [HINT, HuRI, IntAct; PMID 33961781, 25416956, 29892012, 32296183]

Intercellular roles and location: intracellular, receptor, transmembrane

Target: INPP5K
Identifier: Q9BT40
Protein name: Inositol polyphosphate 5-phosphatase K